MNXR159126: Lecithin-Cholesterol Acyltransferase, Formation of 1-Docosapentenoylglycerophosphocholine (Delta 4, 7, 10, 13, 16)

Reaction: Cholesterol ester (from FULLR2) (MNXM10930) + 1-Docosapentenoylglycerophosphocholine (Delta 4, 7, 10, 13, 16), Sn1-Lpc (22:5)-W6 (MNXM744816) = cholesterol (MNXM726122) + phosphatidylcholine(1+) (MNXM726687)
Not balanced or not checked.
Compounds:
- Cholesterol ester (from FULLR2) (MNXM10930; biggM:xolest2_hs), C28H45O2*, charge 0, SMILES [*]C(=O)O[C@H]1CC[C@@]2(C)C(=CC[C@H]3[C@@H]4CC[C@H]([C@H](C)CCCC(C)C)[C@@]4(C)CC[C@@H]32)C1
- 1-Docosapentenoylglycerophosphocholine (Delta 4, 7, 10, 13, 16), Sn1-Lpc (22:5)-W6 (MNXM744816; biggM:pcholn2254_hs), C30H53NO7P, charge 1, SMILES CCCCC/C=C/C/C=C/C/C=C/C/C=C/C/C=C/CCC(=O)OC[C@@H](O)COP(=O)(O)OCC[N+](C)(C)C
- cholesterol (MNXM726122; chebi:16113), C27H46O, charge 0, SMILES CC(C)CCC[C@@H](C)[C@H]1CC[C@H]2[C@@H]3CC=C4C[C@@H](O)CC[C@]4(C)[C@H]3CC[C@]12C
- phosphatidylcholine(1+) (MNXM726687; chebi:49183), C10H19NO8P*2, charge 1, SMILES [*]C(=O)OCC(COP(=O)(O)OCC[N+](C)(C)C)OC([*])=O

The same reaction in each source database:
- BiGG LCAT38e (Lecithin-Cholesterol Acyltransferase, Formation of 1-Docosapentenoylglycerophosphocholine (Delta 4, 7, 10, 13, 16)): Cholesterol ester (from FULLR2) + 1-Docosapentenoylglycerophosphocholine (Delta 4, 7, 10, 13, 16), Sn1-Lpc (22:5)-W6 = Chsterol c + Phosphatidylcholine (homo sapiens)
